BioModels BIOMD0000000968: Palmer2008 - Negative Feedback in IL-7 mediated Jak-Stat signaling

Organism: Homo sapiens
Publication: PMID 18445337
Annotated as: NCIT:C39128, GO:0050670

Interleukin-7 (IL-7) is an essential cytokine for the development and homeostatic maintenance of T and B lymphocytes. Binding of IL-7 to its cognate receptor, the IL-7 receptor (IL-7R), activates multiple pathways that regulate lymphocyte survival, glucose uptake, proliferation and differentiation. There has been much interest in understanding how IL-7 receptor signaling is modulated at multiple interconnected network levels. This review examines how the strength of the signal through the IL-7 receptor is modulated in T and B cells, including the use of shared receptor components, signaling crosstalk, shared interaction domains, feedback loops, integrated gene regulation, multimerization and ligand competition. We discuss how these network control mechanisms could integrate to govern the properties of IL-7R signaling in lymphocytes in health and disease. Analysis of IL-7 receptor signaling at a network level in a systematic manner will allow for a comprehensive approach to understanding the impact of multiple signaling pathways on lymphocyte biology.

Compartments: cell (size 1e-12)

Species
- IL7: initial 1; UniProt P13232 IL7
- pJAK1: initial 0; UniProt P23458 JAK1
- STAT5: initial 2.49081; UniProt P51692 STAT5B; UniProt P42229 STAT5A
- pSTAT5: initial 0; UniProt P42229 STAT5A; UniProt P51692 STAT5B
- SOCS1: initial 0; UniProt O15524 SOCS1
- IL7IL7RJAK1: initial 0; UniProt P13232 IL7; UniProt P16871 IL7R; UniProt P23458 JAK1; UniProt P31785 IL2RG
- IL7RJAK1: initial 1.66054; UniProt P16871 IL7R; UniProt P23458 JAK1; UniProt P31785 IL2RG
- IL7IL7RpJAK1: initial 0; UniProt P13232 IL7; UniProt P16871 IL7R; UniProt P23458 JAK1; UniProt P31785 IL2RG
- IL7IL7RpJAK1STAT5: initial 0; UniProt P13232 IL7; UniProt P23458 JAK1; UniProt P51692 STAT5B; UniProt P16871 IL7R; UniProt P31785 IL2RG; UniProt P42229 STAT5A
- IL7IL7RpJAK1SOCS1: initial 0; UniProt P16871 IL7R; UniProt O15524 SOCS1; UniProt P13232 IL7; UniProt P23458 JAK1

Reactions
1. IL7bindIL7RJAK1: IL7 + IL7RJAK1 <=> IL7IL7RJAK1
   rate = cell * (Kf1 * IL7 * IL7RJAK1 - Kr1 * IL7IL7RJAK1)
2. JAK1phosphorylation: IL7IL7RJAK1 <=> IL7IL7RpJAK1
   rate = cell * (K2 * IL7IL7RJAK1 - K6 * IL7IL7RpJAK1)
3. STAT5bind: IL7IL7RpJAK1 + STAT5 <=> IL7IL7RpJAK1STAT5
   rate = cell * (Kf3 * IL7IL7RpJAK1 * STAT5 - Kr3 * IL7IL7RpJAK1STAT5)
4. pSTAT5dephosph: pSTAT5 => STAT5
   rate = cell * K7 * pSTAT5
5. SOCS1production: (nothing) => SOCS1
   modifier: pSTAT5 (raises the rate)
   rate = cell * Rate_Law_for_SOCS1production(K4, pSTAT5)
6. SOCS1bind: IL7IL7RpJAK1 + SOCS1 => IL7IL7RpJAK1SOCS1
   rate = cell * Kf5 * IL7IL7RpJAK1 * SOCS1
7. STAT5phosph: IL7IL7RpJAK1STAT5 => IL7IL7RpJAK1 + pSTAT5
   rate = cell * K3 * IL7IL7RpJAK1STAT5

Rules and equations
- RatiopSTAT5 = pSTAT5 / (pSTAT5 + STAT5 + IL7IL7RpJAK1STAT5)

Functions
- Rate_Law_for_SOCS1production(K4, pSTAT5) = K4 * pSTAT5

Parameters
Kf1 = 1; Kr1 = 0.1; K2 = 0.1; Kf3 = 1; Kr3 = 0.1; K3 = 1; K4 = 0.1; Kf5 = 1; K6 = 0.1; K7 = 0.1